CRP-Sxy regulon
Escherichia coli str. K-12 substr. MG1655, Abasy Atlas

Activated targets (1):
- sxy (b0959), transcriptional coactivator for CRP: weak evidence
